Caption: Schematic diagram of GlcNAc production via synergistic carbon co-utilization mechanism. Red arrows and crosses indicate gene deletions; green arrows indicate the GlcNAc biosynthesis pathway from glucose; purple arrows indicate glycerol utilization pathway. G-3-P, glycerol-3-phosphate; DHAP, glycerone phosphate; G-6-P, glucose-6-phosphate; F-6-P, fructose-6-phosphate; F-1,6-BP, fructose-1,6-bisphosphate; EMP, Embden-Meyerhof-Parnas pathway; TCA, tricarboxylic acid cycle; Glu, glutamic acid; Gln, glutamine; PPP, pentose phosphate pathway; GlcN-6-P, glucosamine-6-phosphate; GlcNAc, N-acetylglucosamine; glpK, glycerol kinase gene; zwf, glucose-6-phosphate dehydrogenase gene; glmS, glucosamine-6-phosphate synthase gene; gna1, glucosamine-6-phosphate N-acetyltransferase gene; yqaB, GlcNAc-6-phosphate phosphatase gene.
Paper: Synergetic Fermentation of Glucose and Glycerol for High-Yield N-Acetylglucosamine Production in Escherichia coli. Kaikai Wang, et al. Int J Mol Sci. 2022 Jan;23(2):773. PMC8775389, F1
Pathway figure: Synergetic Fermentation of Glucose and Glycerol for High-Yield N-Acetylglucosamine Production in Escherichia coli
